Caption: Metabolic pathway of tyrosine. Fumarylacetoacetate hydrolase is the deficient enzyme in tyrosinemia type 1. NTBC inhibits the upstream enzyme 4-hydroxyphenylpyruvate dioxygenase preventing the formation of the toxic metabolites fumarylacetoacetate and succinylacetoacetate. NTBC = nitisinone.
Paper: Evolution of tyrosinemia type 1 disease in patients treated with nitisinone in Spain. María Luz Couce, et al. Medicine (Baltimore). 2019 Sep;98(39):e17303. PMC6775438, F1
Pathway figure: Metabolic pathway of tyrosine
